Protein: HSL1
Species: Saccharomyces cerevisiae S288C
Database: Gene Ontology annotations (SGD)
Regulator gene: S000001584, protein kinase HSL1

Targets (2):
- HSL7 (S000000337), protein arginine N-methyltransferase: target of protein serine/threonine kinase activity, direct assay, PMID 11408575; target of protein serine/threonine kinase activity, mutant phenotype, PMID 11408575
- PAH1 (S000004775), phosphatidate phosphatase PAH1: target of protein serine/threonine kinase activity, direct assay, during or as part of negative regulation of diacylglycerol biosynthetic process, PMID 39009344
